A KEGG ortholog group

Pathways
- Spliceosome (map03040)

Functional classification
- KEGG Orthology (KO) > Brite Hierarchies > Protein families: genetic information processing > Spliceosome
- Spliceosome > Complex A > U1 snRNP components > U1 snRNP specific factors
- Spliceosome > Complex B > U1 snRNP components > U1 snRNP specific factors

Name of this ortholog: U1 small nuclear ribonucleoprotein C
KEGG ortholog K11095
Symbol: SNRPC

Genes in model organisms
- Homo sapiens (human): SNRPC
- Mus musculus (house mouse): Snrpc
- Drosophila melanogaster (fruit fly): snRNP-U1-C
- Caenorhabditis elegans (nematode): snrp-3
- Saccharomyces cerevisiae (budding yeast): YHC1
- Arabidopsis thaliana (thale cress): AT4G03120
- Rattus norvegicus (rat): 120099250, Snrpc
- Danio rerio (zebrafish): snrpc
- Schizosaccharomyces pombe (fission yeast): usp103
- Oryza sativa japonica (Japanese rice): 4328958

References
- Rossi F et al. Involvement of U1 small nuclear ribonucleoproteins (snRNP) in 5' splice site-U1 snRNP interaction. J Biol Chem 271:23985-91 (1996) PMID:8798632
